Methyl cinnamate (cpd03799) in ModelSEED biochemistry

formula C10H10O2, charge 0, mass 162.0; SMILES COC(=O)/C=C/c1ccccc1; InChIKey CCRCUPLGCSFEDV-BQYQJAHWSA-N

Synonyms: 3-Phenyl-2-propenoic acid methyl; methylcinnamate

KEGG C06358; MetaCyc CPD-6421

Formed in:
- Methanol + trans-Cinnamoyl beta-D-glucoside <=> D-Glucose + Methyl cinnamate (rxn06683, EC 2.3.1.152)
- Methanol + trans-Cinnamoyl beta-D-glucoside <=> beta-D-Glucose + Methyl cinnamate (rxn15460, EC 2.3.1.152)
- Methanol + trans-Cinnamoyl beta-D-glucoside <=> Methyl cinnamate + alpha-D-Glucose (rxn15461, EC 2.3.1.152)
- S-Adenosyl-L-methionine + (E)-Cinnamate <=> S-Adenosyl-homocysteine + Methyl cinnamate (rxn24197)